MNXR162954: Transport of 7Z, 10Z-Hexadecadienoic Acid into Extracellular Space

Reaction: H(+) [side 1] + (7Z,10Z)-hexadecadienoic acid [side 2] + ADP [side 1] + phosphate [side 1] = (7Z,10Z)-hexadecadienoic acid [side 1] + ATP [side 1] + H2O [side 1]
Mass and charge balanced. Transport between compartments.
Compounds:
- H(+) (MNXM1; mnx:PROTON), H, charge 1, SMILES [H+]
- (7Z,10Z)-hexadecadienoic acid (MNXM39223; chebi:86147), C16H28O2, charge 0, SMILES CCCCC/C=C\C/C=C\CCCCCC(=O)O
- ADP (MNXM40333; chebi:456216), C10H12N5O10P2, charge -3, SMILES NC1=NC=NC2=C1N=CN2[C@@H]1O[C@H](COP(=O)([O-])OP(=O)([O-])[O-])[C@@H](O)[C@H]1O
- phosphate (MNXM9; chebi:43474), HO4P, charge -2, SMILES [H]OP(=O)([O-])[O-]
- ATP (MNXM3; chebi:30616), C10H12N5O13P3, charge -4, SMILES NC1=NC=NC2=C1N=CN2[C@@H]1O[C@H](COP(=O)([O-])OP(=O)([O-])OP(=O)([O-])[O-])[C@@H](O)[C@H]1O
- H2O (WATER; mnx:WATER), H2O, charge 0, SMILES [H]O[H]

The same reaction in each source database:
- BiGG THEXDDte (Transport of 7Z, 10Z-Hexadecadienoic Acid into Extracellular Space): ADP C10H12N5O10P2 [cytosol] + H+ [cytosol] + Phosphate [cytosol] + 7Z,10Z-Hexadecadienoic Acid [extracellular] = ATP C10H12N5O13P3 [cytosol] + H2O H2O [cytosol] + 7Z,10Z-Hexadecadienoic Acid [cytosol]
- VMH THEXDDte: Water [cytosol] + ATP [cytosol] + 7Z,10Z-Hexadecadienoic Acid [cytosol] => h [cytosol] + ADP [cytosol] + hydrogenphosphate [cytosol] + 7Z,10Z-Hexadecadienoic Acid [extracellular]
